Prodigiosin
Mus musculus, Comparative Toxicogenomics Database, MeSH D011353

Interactions in context:
- Prodigiosin inhibits the reaction [[Oxygen deficiency co-treated with Glucose deficiency] results in increased expression of CYBB protein] (PMID 21925195)
- Prodigiosin inhibits the reaction [[Oxygen deficiency co-treated with Glucose deficiency] results in increased degradation of NFKBIA protein] (PMID 21925195)
- Prodigiosin inhibits the reaction [[Oxygen deficiency co-treated with Glucose deficiency] results in increased expression of NOS2 protein] (PMID 21925195)
- Prodigiosin inhibits the reaction [[Oxygen deficiency co-treated with Glucose deficiency] affects the localization of RELA protein] (PMID 21925195)
